# Hmga1 (high mobility group AT-hook 1)

Organism: Rattus norvegicus
Source: PhosphoSitePlus regulatory sites

Modified sites with a known effect (4):
- S44 phosphorylation: PGTALVGsQKEPSEV | function: molecular association, regulation | other binding: DNA (disrupted) | PMID 10617144
- T53 phosphorylation: KEPSEVPtPKRPRGR | function: molecular association, regulation | other binding: DNA (disrupted) | PMID 10617144
- S64 phosphorylation: PRGRPKGsKNKGTAK | function: molecular association, regulation | other binding: DNA (disrupted) | PMID 10617144
- T78 phosphorylation: KTRKVTTtPGRKPRG | function: molecular association, regulation | other binding: DNA (disrupted) | PMID 10617144

Protein type: DNA-binding
UniProt: Q8K585
